DTTP biosynthesis in Yersinia pseudotuberculosis serotype O:1b (strain IP 31758)

Class: Pyrimidine metabolism

Member: Thymidylate synthase, gene thyA (YpsIP31758_0984), UniProt A7FFE0, EC 2.1.1.45
  dUMP + (6R)-5,10-methylene-5,6,7,8-tetrahydrofolate = 7,8-dihydrofolate + dTMP [RHEA:12104]
  Location: Cytoplasm
  Evidence for the pathway: by sequence model
